Organism: Homo sapiens
EC: 2.5.1.18
Copies in the complex: 2

## Function
Conjugation of reduced glutathione to a wide number of exogenous and endogenous hydrophobic electrophiles.

## Reactions catalysed
Aldophosphamide + Glutathione => 4-Glutathionyl cyclophosphamide + Water
Pyrocatechol => Quinone

Enzyme or complex: Glutathione S-transferase Mu 1 (GSTM1, UniProt P09488)